Reaction class: C1b-C6a:C5a+*-*+O6a:O1a-O6a
KEGG reaction class RC01565 (atom-type changes at the reaction centre, the different atoms and the matched atoms)

Substrate-product pairs
  Formate / 4-Hydroxyphenacyl alcohol

Reactions
  4-Hydroxyphenacyl alcohol + Oxygen <=> 4-Hydroxybenzoate + Formate (R01305)

Orthologs
  2,4'-dihydroxyacetophenone dioxygenase [EC:1.13.11.41] (K05913)
